Molecular Targeting of Proteins by l-Homocysteine: Mechanistic Implications for Vascular Disease
Molecular Targeting of Proteins by l-Homocysteine: Mechanistic Implications for Vascular Disease. Alla V. Glushchenko, et al. Antioxid Redox Signal. ;9(11):1883-1898. PMC2855132, F8

Molecular targeting of the ER plasma membrane, ER chaperones (e.g., GRP78), ER processing machinery, or client proteins by homocysteine may induce ER stress. ER stress results in the activation of the intracellular signaling pathway, called the unfolded protein response (UPR). Genes encoding ER chaperones and processing enzymes become transcriptionally upregulated. In eukaryotes, the UPR is regulated by the proximal sensors PKR-like ER kinase (PERK), activating transcription factor 6 (ATF6), and type-I ER transmembrane protein kinase (IRE1). Activation of these sensors leads to increased expression of ER-resident chaperones (GRP78) and the other UPR proteins. ER stress leads to a decrease in protein synthesis and translation through PERK. In late-stage ER stress, PERK, ATF6, and IRE1 upregulate CHOP (C/EBP homologous protein), promoting cell death (apoptosis). SREBP (sterol regulatory element–binding protein) upregulates lipid synthesis. Prolonged UPR leads to Ca2+ release from the ER, causing production of ROS, which may lead to activation of NF-κB. Activation of these downstream pathways after ER stress can have direct effects on atherosclerotic lesion development and thrombogenicity.
